superpathway of pterocarpan biosynthesis (via formononetin) (MetaCyc pathway)

27 reactions in ModelSEED biochemistry, ordered through shared intermediates.

1. 2,7,4'-Trihydroxyisoflavanone => H2O + H+ + Daidzein
  2,7,4'-trihydroxyisoflavanone hydro-lyase (daidzein-forming), rxn05065; EC 4.2.1.105
2. S-Adenosyl-L-methionine + Daidzein <=> S-Adenosyl-homocysteine + H+ + Formononetin
  S-adenosyl-L-methionine:isoflavone 4'-O-methyltransferase, rxn04419; EC 2.1.1.212, 2.1.1.46
3. NADPH + O2 + H+ + Formononetin => H2O + NADP + Calycosin
  formononetin,NADPH:oxygen oxidoreductase (3'-hydroxylating), rxn02156; EC 1.14.13.52
4. Calycosin => 2 H+ + Pseudobaptigenin
  calycosin,NADPH:oxygen oxidoreductase (methylenedioxy-bridge-forming), rxn07559; EC 1.14.21.8; dG'0 -11.3 +/- 0.5 kcal/mol (eQuilibrator)
5. NADPH + O2 + H+ + Pseudobaptigenin => H2O + NADP + DMI
  isoflavone,NADPH:oxygen oxidoreductase (2'-hydroxylating), rxn07560; EC 1.14.13.53, 1.14.13.89
6. DMI => H2O + (-)-Medicarpin
  R07738, rxn07552; EC 4.2.1.139
7. S-Adenosyl-L-methionine + 2,7,4'-Trihydroxyisoflavanone <=> S-Adenosyl-homocysteine + H+ + 2,7-Dihydroxy-4'-methoxyisoflavanone
  S-adenosyl-L-methionine:isoflavone 4'-O-methyltransferase, rxn14192; EC 2.1.1.212
8. 2,7-Dihydroxy-4'-methoxyisoflavanone => H2O + H+ + Formononetin
  2,7-dihydroxy-4'-methoxyisoflavanone hydro-lyase (formononetin-forming), rxn07537; EC 4.2.1.105
9. NADPH + O2 + H+ + Formononetin => H2O + NADP + 2'-Hydroformononetin
  formononetin,NADPH:oxygen oxidoreductase (2'-hydroxylating), rxn04415; EC 1.14.13.53, 1.14.13.89
10. NADPH + 2 H+ + 2'-Hydroformononetin <=> NADP + Vestitone
  vestitone:NADP+ oxidoreductase, rxn04417; EC 1.3.1.45
11. NADPH + H+ + Vestitone <=> NADP + DMI
  RXN-3601.c, rxn23869; EC 1.1.1.246, 1.1.1.348; dG'0 -2.1 +/- 0.4 kcal/mol (eQuilibrator)
12. NADPH + H+ + DMI => NADP + (-)-Sophorol
  (-)-sophorol:NADP+ oxidoreductase, rxn07565; EC 1.3.1.45
13. NADPH + H+ + (-)-Sophorol => H2O + NADP + (-)-Maackiain
  (-)-maackiain:NADP+ 2'-oxidoreductase, rxn07566; EC 1.1.1.246
14. (-)-Maackiain <=> (+)-Maackiain
  RXN-2054.c, rxn23766; dG'0 0.0 +/- 0.0 kcal/mol (eQuilibrator)
15. NADPH + O2 + H+ + (+)-Maackiain => H2O + NADP + (+)-6a-Hydroxymaackiain
  RXN-4561.c, rxn23960
16. S-Adenosyl-L-methionine + (+)-6a-Hydroxymaackiain <=> S-Adenosyl-homocysteine + H+ + Pisatin
  RXN-4002.c, rxn23885; EC 2.1.1.270
17. (3R,4R)-7,2,4,2'-tetrahydroxy-4',5'-methylenedioxyisoflav-3-ene => H2O + (+)-6a-Hydroxymaackiain
  unnamed reaction, rxn42411
18. (3R)-3-(6-hydroxy-2H-1,3-benzodioxol-5-yl)-3,4-dihydro-2H-1-benzopyran-4,7-diol <=> H2O + 7,2'-dihydroxy-4',5'-methylenedioxyisoflav-3-ene
  soflavene synthase, rxn44311; dG'0 2.4 +/- 0.7 kcal/mol (eQuilibrator)
19. (3R)-3-(6-hydroxy-2H-1,3-benzodioxol-5-yl)-3,4-dihydro-2H-1-benzopyran-4,7-diol => H2O + (-)-Maackiain
  unnamed reaction, rxn44632
20. NADP + (3R)-3-(6-hydroxy-2H-1,3-benzodioxol-5-yl)-3,4-dihydro-2H-1-benzopyran-4,7-diol <=> NADPH + H+ + (-)-Sophorol
  unnamed reaction, rxn46741; dG'0 2.1 +/- 0.4 kcal/mol (eQuilibrator)
21. NADP + (-)-Sophorol <=> NADPH + 2 H+ + 2',7-Dihydroxy-4',5'-methylenedioxyisoflavone
  RXN-3766.n, rxn38373; EC 1.3.1.45
22. NADPH + O2 + H+ + Pseudobaptigenin => H2O + NADP + 2',7-Dihydroxy-4',5'-methylenedioxyisoflavone
  RXN-3765.n, rxn23877; EC 1.14.13.53
23. O2 + Formononetin + Reduced flavin <=> H2O + Flavin
  unnamed reaction, rxn40779; EC 1.14.14.89
24. O2 + Calycosin + Reduced flavin <=> 2 H2O + H+ + Pseudobaptigenin + Flavin
  unnamed reaction, rxn45189
25. O2 + Pseudobaptigenin + Reduced flavin <=> H2O + H+ + Flavin + 2',7-Dihydroxy-4',5'-methylenedioxyisoflavone
  unnamed reaction, rxn47582
26. O2 + (+)-Maackiain + Reduced flavin <=> H2O + H+ + Flavin + (+)-6a-Hydroxymaackiain
  maackiain 6a-hydroxylase, rxn47277
27. O2 + Formononetin + Reduced flavin <=> H2O + H+ + Calycosin + Flavin
  unnamed reaction, rxn47444

Classes: Isoflavonoid Phytoalexin Biosynthesis; Isoflavonoid Biosynthesis; Phytoalexin Biosynthesis; Flavonoid Biosynthesis; Phenylpropanoid Derivative Biosynthesis; Secondary Metabolite Biosynthesis

Contains: (-)-maackiain biosynthesis; (-)-medicarpin biosynthesis; formononetin biosynthesis